Myristoyllipoteichoic acid (n=24), linked, D-alanine substituted (cpd15774) in ModelSEED biochemistry

formula C187H342N24O159P24, charge -26, mass 6210.0

Formed in:
- 24 ATP + 24 D-Alanine + Myristoyllipoteichoic acid (n=24), linked, unsubstituted <=> 24 PPi + 24 AMP + 26 H+ + Myristoyllipoteichoic acid (n=24), linked, D-alanine substituted (rxn10317)
Consumed in:
- 0.004866 Palmitoyllipoteichoic acid (n=24), linked, unsubstituted + 0.001122 Myristoyllipoteichoic acid (n=24), linked, unsubstituted + 0.001761 Stearoyllipoteichoic acid (n=24), linked, unsubstituted + 0.003687 Isoheptadecanoyllipoteichoic acid (n=24), linked, unsubstituted + 0.008667 Anteisoheptadecanoyllipoteichoic acid (n=24), linked, unsubstituted + 0.0005365 Isotetradecanoyllipoteichoic acid (n=24), linked, unsubstituted + 0.009356 Isopentadecanoyllipoteichoic acid (n=24), linked, unsubstituted + 0.01585 Anteisopentadecanoyllipoteichoic acid (n=24), linked, unsubstituted + 0.002264 Isohexadecanoyllipoteichoic acid (n=24), linked, unsubstituted + 0.002269 Palmitoyllipoteichoic acid (n=24), linked, glucose substituted + 0.0005201 Myristoyllipoteichoic acid (n=24), linked, glucose substituted + 0.0008257 Stearoyllipoteichoic acid (n=24), linked, glucose substituted + 0.001724 Isoheptadecanoyllipoteichoic acid (n=24), linked, glucose substituted + 0.004053 Anteisoheptadecanoyllipoteichoic acid (n=24), linked, glucose substituted + 0.0002488 Isotetradecanoyllipoteichoic acid (n=24), linked, glucose substituted + 0.00435 Isopentadecanoyllipoteichoic acid (n=24), linked, glucose substituted + 0.00737 Anteisopentadecanoyllipoteichoic acid (n=24), linked, glucose substituted + 0.001056 Isohexadecanoyllipoteichoic acid (n=24), linked, glucose substituted + 0.002032 Palmitoyllipoteichoic acid (n=24), linked, N-acetyl-D-glucosamine + 0.0004655 Myristoyllipoteichoic acid (n=24), linked, N-acetyl-D-glucosamine + 0.0007401 Stearoyllipoteichoic acid (n=24), linked, N-acetyl-D-glucosamine + 0.001545 Isoheptadecanoyllipoteichoic acid (n=24), linked, N-acetyl-D-glucosamine + 0.003631 Anteisoheptadecanoyllipoteichoic acid (n=24), linked, N-acetyl-D-glucosamine + 0.0002227 Isotetradecanoyllipoteichoic acid (n=24), linked, N-acetyl-D-glucosamine + 0.003895 Isopentadecanoyllipoteichoic acid (n=24), linked, N-acetyl-D-glucosamine + 0.006599 Anteisopentadecanoyllipoteichoic acid (n=24), linked, N-acetyl-D-glucosamine + 0.0009457 Isohexadecanoyllipoteichoic acid (n=24), linked, N-acetyl-D-glucosamine + 0.006441 Palmitoyllipoteichoic acid (n=24), linked, D-alanine substituted + 0.00148 Myristoyllipoteichoic acid (n=24), linked, D-alanine substituted + 0.002339 Stearoyllipoteichoic acid (n=24), linked, D-alanine substituted + 0.004889 Isoheptadecanoyllipoteichoic acid (n=24), linked, D-alanine substituted + 0.01149 Anteisoheptadecanoyllipoteichoic acid (n=24), linked, D-alanine substituted + 0.0007078 Isotetradecanoyllipoteichoic acid (n=24), linked, D-alanine substituted + 0.01236 Isopentadecanoyllipoteichoic acid (n=24), linked, D-alanine substituted + 0.02094 Anteisopentadecanoyllipoteichoic acid (n=24), linked, D-alanine substituted + 0.002997 Isohexadecanoyllipoteichoic acid (n=24), linked, D-alanine substituted <=> Lipoteichoic acid content (rxn10200)
- 5.32e-05 Palmitoyllipoteichoic acid (n=24), linked, D-alanine substituted + 5.37e-05 Myristoyllipoteichoic acid (n=24), linked, D-alanine substituted + 5.27e-05 Stearoyllipoteichoic acid (n=24), linked, D-alanine substituted <=> Unbranched, D-alanine lipoteichoic acid (rxn12480)